Glycogen and sucrose metabolism in an organism that the file does not name
Subsystem of OptFlux repository model iCyc792, a genome-scale metabolic model of an organism that the file does not name. It holds 1 reaction and 1 gene.
The model file names no subsystems; reactions are grouped by the subsystem or pathway that their identifiers have in BiGG, VMH, KEGG or MetaCyc, so a group may be only a fragment of its pathway.

- UDP-glucose -> H+ + UDP + Cellulose in the cytosol. Cellulose synthase (EC 2.4.1.12), encoded by PCC7424_1339.